Organism: Homo sapiens

Regulation collected from pathway and interaction resources:
1. DYRK1A (Dual specificity tyrosine-phosphorylation-regulated kinase 1A) activates [this gene product] [BioGRID, HINT, PhosphoSite, REACH, RLIMS-P, Reactome, SIGNOR, Sparser, iPTMnet; PMID 21498571, 30206359, 30773093, 34728711, 21498570, 21878655, 24901999, 27308401, 28946006, 29942794, 32751160]
2. DYRK1B (Dual specificity tyrosine-phosphorylation-regulated kinase 1B) acts on [this gene product] [PhosphoSite, Sparser; PMID 29942794]
3. Phosphorylation at Ser28 by DYRK1A [PhosphoSite, REACH, RLIMS-P, Reactome, SIGNOR, Sparser; PMID 21498570, 21878655, 24901999, 27308401, 28946006, 29942794, 30206359, 32751160, 34728711]; DYRK1B [PhosphoSite, Sparser; PMID 29942794]
4. Binding partners, no direction known: RBL1 [ELM, HINT; PMID 25917549, 33513914]; RBL2 [ELM, HINT; PMID 25917549, 33513914, 17531812]

Intercellular roles and location: intracellular

Target: LIN52
Identifier: Q52LA3
Protein name: Protein lin-52 homolog